Curated chemical-gene interactions, Comparative Toxicogenomics Database
Organism: Oryctolagus cuniculus

Interactions in context:
- [the compound results in increased abundance of Cyclic AMP] which results in decreased expression of NPPA protein (PMID 12714356)
- KT 5720 inhibits the reaction [[the compound results in increased abundance of Cyclic AMP] which results in decreased expression of NPPA protein] (PMID 18977371)

Compound: 8-Bromo Cyclic Adenosine Monophosphate (MeSH D015124)
